PDE4C
Type: protein
Organism: Homo sapiens
Identifier: Q08493
Protein name: 3',5'-cyclic-AMP phosphodiesterase 4C

Curated causal relations that act on it:
1. PKA (protein family: PRKACA, PRKACG, PRKACB) up-regulates the activity of PDE4C by phosphorylation at Ser14 (GEGAEACsRLSRSRG).
  Evidence (PMID 12023945; Chlorocebus aethiops): Phosphorylation of long PDE4 isoforms by PKA. COS1 cells were transfected to express various long PDE4 isoforms.
  Evidence (PMID 12023945; Chlorocebus aethiops): Long PDE4 isoforms from all four sub-families can be phosphorylated by protein kinase A (PKA). This leads to an increase in their activity and may thus contribute to cellular desensitization processes in cells where these isoforms are selectively expressed.These were Ser89Ala-PDE4A8, Ser133Ala-PDE4B1, Ser13Ala-PDE4C2 and Ser126Ala-PDE4D5.
2. MAPK1 (Mitogen-activated protein kinase 1) down-regulates PDE4C by phosphorylation at Ser641 (YQSKIPRsPSDLTNP).
  Evidence (PMID 11030732; Homo sapiens; The effect has been demonstrated using Q08493-2): The short-form pde4b2 isoenzyme was activated by erk2 phosphorylation. sub-family selective actions in the ability of erk2 map kinase to phosphorylate and regulate the activity of pde4 cyclic amp-specific phosphodiesterases